Organism: Campylobacter jejuni subsp. doylei (strain ATCC BAA-1458 / RM4099 / 269.97)

Sub-pathway: (S)-dihydroorotate from bicarbonate
Step 2 of 3: Aspartate carbamoyltransferase catalytic subunit, gene pyrB (JJD26997_0624), UniProt A7H2Q9, EC 2.1.3.2
  carbamoyl phosphate + L-aspartate = N-carbamoyl-L-aspartate + phosphate + H(+) [RHEA:20013]
  Evidence for the pathway: by sequence model

Sub-pathway: UMP from orotate
Step 1 of 2: Orotate phosphoribosyltransferase, gene pyrE (JJD26997_0231), UniProt A7H1T2, EC 2.4.2.10
  orotidine 5'-phosphate + diphosphate = orotate + 5-phospho-alpha-D-ribose 1-diphosphate [RHEA:10380]
  Cofactors: Mg(2+)
  Function: Catalyzes the transfer of a ribosyl phosphate group from 5-phosphoribose 1-diphosphate to orotate, leading to the formation of orotidine monophosphate (OMP).
  Evidence for the pathway: by sequence model
Step 2 of 2: Orotidine 5'-phosphate decarboxylase, gene pyrF (JJD26997_1577), UniProt A7H4Z6, EC 4.1.1.23
  orotidine 5'-phosphate + H(+) = UMP + CO2 [RHEA:11596]
  Evidence for the pathway: by sequence model

Pathway: UMP biosynthesis via de novo pathway (pyrimidine metabolism) in Campylobacter jejuni subsp. doylei (strain ATCC BAA-1458 / RM4099 / 269.97).
